MPF-based meiotic cell cycle control: Half a century of lessons from starfish oocytes
MPF-based meiotic cell cycle control: Half a century of lessons from starfish oocytes. Takeo KISHIMOTO. Proc Jpn Acad Ser B Phys Biol Sci. 2018 Apr 11;94(4):180-203. PMC5968197, F4

Signaling pathway leading to the activation of cyclin B-Cdk1 at the meiotic G2/M-phase transition in starfish oocytes. This pathway consists of the initial activation of cyclin B-Cdk1 and its subsequent autoregulatory activation, as shown in Fig. A. The initial activation pathway may be characteristic of the starfish oocyte system, whereas the autoregulatory activation pathway is largely conserved. The putative 1-MeAde receptor on the oocyte surface couples with heterotrimeric G-protein, from which the Gβγ complex is released to cause the initial activation of cyclin B-Cdk1 via two parallel pathways. In one pathway, Gβγ activates phosphoinositide 3-kinase (PI3K) to produce phosphatidylinositol 3,4,5-triphosphate (PIP3), depending on which Akt/protein kinase B (PKB) is activated. Akt/PKB directly phosphorylates Myt1 and Cdc25 for downregulation and upregulation, respectively. In the other pathway, Gβγ along with PI3K contributes, via unknown molecule(s), to the phosphorylation of Cdc25 and Myt1 on residues phosphorylated by Akt/PKB (Akt/PKB sites). These initial phosphorylations on the Akt/PKB sites, which are accomplished by possible cooperation of these two pathways, tip and reverse the balance between Cdc25 and Myt1 activities, leading to activation of a small population of cyclin B-Cdk1. The autoactivation loop then starts the activation of a much larger population of cyclin B-Cdk1 (see Fig. for details). In the autoregulatory activation, Cdc25 and Myt1 are directly phosphorylated largely by cyclin B-Cdk1 (Cdk1 sites).

Text mining of the figure suggests these Homo sapiens genes: AKT1, AKT3, PIK3CD, MYT1, PIK3CA, AKT2, PIK3CB, CDK1, PIK3R4, PIK3R5, CDC25A, CDC25C, PIK3R3, PIK3R6, PIK3CG, CDC25B
